CXCR7: innate immunity interactions
Curated in InnateDB. Organism: Homo sapiens.

NFKB1 interacts with CXCR7 (physical association; CXCR7 dna). chromatin immunoprecipitation assay, rhabdomyosarcoma cell line, PMID 20068066
YY1 interacts with CXCR7 (physical association; CXCR7 dna). chromatin immunoprecipitation assay, rhabdomyosarcoma cell line, PMID 20068066